Enterobacterial common antigen biosynthesis in Escherichia coli (strain 55989 / EAEC)

Class: Bacterial outer membrane biogenesis

Member: TDP-N-acetylfucosamine:lipid II N-acetylfucosaminyltransferase, gene wecF (EC55989_4265), UniProt B7L8D5, EC 2.4.1.325
  beta-D-ManNAcA-(1->4)-alpha-D-GlcNAc-di-trans,octa-cis-undecaprenyl diphosphate + dTDP-4-acetamido-4,6-dideoxy-alpha-D-galactose = alpha-D-FucNAc4-(1->4)-beta-D-ManNAcA-(1->4)-D-GlcNAc-undecaprenyl diphosphate + dTDP + H(+) [RHEA:28759]
  Location: Cell inner membrane; Peripheral membrane protein
  Function: Catalyzes the synthesis of Und-PP-GlcNAc-ManNAcA-Fuc4NAc (Lipid III), the third lipid-linked intermediate involved in ECA synthesis.
  Evidence for the pathway: by sequence model
Member: UDP-N-acetyl-D-mannosaminuronic acid transferase, gene wecG (EC55989_4267), UniProt B7L953, EC 2.4.1.180
  UDP-N-acetyl-alpha-D-mannosaminouronate + N-acetyl-alpha-D-glucosaminyl-di-trans,octa-cis-undecaprenyl diphosphate = beta-D-ManNAcA-(1->4)-alpha-D-GlcNAc-di-trans,octa-cis-undecaprenyl diphosphate + UDP + H(+) [RHEA:28366]
  Function: Catalyzes the synthesis of Und-PP-GlcNAc-ManNAcA (Lipid II), the second lipid-linked intermediate involved in enterobacterial common antigen (ECA) synthesis.
  Evidence for the pathway: by sequence model
Member: Probable ECA polymerase, gene wzyE (EC55989_4266), UniProt B7L952
  Location: Cell inner membrane; Multi-pass membrane protein
  Function: Probably involved in the polymerization of enterobacterial common antigen (ECA) trisaccharide repeat units.
  Evidence for the pathway: by sequence model
